Equation: a 1,2-diacyl-sn-glycerol + ATP = a 1,2-diacyl-sn-glycero-3-phosphate + ADP + H(+)
Left side:
- a 1,2-diacyl-sn-glycerol [1,2-diacyl-sn-glycerol]: CHEBI:17815; formula C5H6O5R2, charge 0; SMILES [1*]C(=O)OC[C@H](CO)OC([2*])=O
- ATP [ATP(4−)]: CHEBI:30616; formula C10H12N5O13P3, charge -4; SMILES Nc1ncnc2c1ncn2[C@@H]1O[C@H](COP(=O)([O-])OP(=O)([O-])OP(=O)([O-])[O-])[C@@H](O)[C@H]1O
Right side:
- a 1,2-diacyl-sn-glycero-3-phosphate [1,2-diacyl-sn-glycerol 3-phosphate(2−)]: CHEBI:58608; formula C5H5O8PR2, charge -2; SMILES [1*]C(=O)OC[C@H](COP(=O)([O-])[O-])OC([2*])=O
- ADP [ADP(3−)]: CHEBI:456216; formula C10H12N5O10P2, charge -3; SMILES Nc1ncnc2c1ncn2[C@@H]1O[C@H](COP(=O)([O-])OP(=O)([O-])[O-])[C@@H](O)[C@H]1O
- H(+) [hydron]: CHEBI:15378; formula H, charge 1; SMILES [H+]
Reaction SMILES (left to right): [1*]C(=O)OC[C@H](CO)OC([2*])=O.NC1=NC=NC2=C1N=CN2[C@@H]1O[C@H](COP(=O)([O-])OP(=O)([O-])OP(=O)([O-])[O-])[C@@H](O)[C@H]1O>>[1*]C(=O)OC[C@H](COP(=O)([O-])[O-])OC([2*])=O.NC1=NC=NC2=C1N=CN2[C@@H]1O[C@H](COP(=O)([O-])OP(=O)([O-])[O-])[C@@H](O)[C@H]1O.[H+]
Status: approved, chemically balanced.
General form of 8 reaction(s):
- 1-octadecanoyl-2-(5Z,8Z,11Z,14Z-eicosatetraenoyl)-sn-glycerol + ATP = 1-octadecanoyl-2-(5Z,8Z,11Z,14Z-eicosatetraenoyl)-sn-glycero-3-phosphate + ADP + H(+) (RHEA:40323)
- 1,2-di-(9Z-octadecenoyl)-sn-glycerol + ATP = 1,2-di-(9Z-octadecenoyl)-sn-glycero-3-phosphate + ADP + H(+) (RHEA:40327)
- 1-hexadecanoyl-2-(5Z,8Z,11Z,14Z-eicosatetraenoyl)-sn-glycerol + ATP = 1-hexadecanoyl-2-(5Z,8Z,11Z,14Z-eicosatetraenoyl)-sn-glycero-3-phosphate + ADP + H(+) (RHEA:40335)
- 1-octadecanoyl-2-(4Z,7Z,10Z,13Z,16Z,19Z-docosahexaenoyl)-sn-glycerol + ATP = 1-octadecanoyl-2-(4Z,7Z,10Z,13Z,16Z,19Z-docosahexaenoyl)-sn-glycero-3-phosphate + ADP + H(+) (RHEA:40359)
- 1-hexadecanoyl-2-(9Z-octadecenoyl)-sn-glycerol + ATP = 1-hexadecanoyl-2-(9Z-octadecenoyl)-sn-glycero-3-phosphate + ADP + H(+) (RHEA:43416)
- 1-octadecanoyl-2-(9Z-octadecenoyl)-sn-glycerol + ATP = 1-octadecanoyl-2-(9Z-octadecenoyl)-sn-glycero-3-phosphate + ADP + H(+) (RHEA:43424)
- 1,2-didecanoyl-sn-glycerol + ATP = 1,2-didecanoyl-sn-glycero-3-phosphate + ADP + H(+) (RHEA:43428)
- 1,2-dihexadecanoyl-sn-glycerol + ATP = 1,2-dihexadecanoyl-sn-glycero-3-phosphate + ADP + H(+) (RHEA:63324)

Enzymes curated in Swiss-Prot (87 proteins, 54 organisms):
- Arabidopsis thaliana (Mouse-ear cress): DGK6 (F4JKI3); DGK7 (F4JQ95; experimental; PMID:16081412); DGK4 (Q1PDI2; physiological direction left-to-right; experimental; PMID:32471859); DGK1 (Q39017); DGK3 (Q8VZG1); DGK5 (Q9C5E5); DGK2 (Q9FFN7; physiological direction left-to-right; experimental; PMID:14665624)
- Bacillus subtilis (strain 168): dagK (O31502; physiological direction left-to-right; experimental; PMID:17535816)
- Dictyostelium discoideum (Social amoeba): dgkA (P34125; physiological direction left-to-right; experimental; PMID:12296770, PMID:16042397, PMID:16854454)
- Escherichia coli (strain K12): dgkA (P0ABN1; physiological direction left-to-right; experimental; PMID:218816, PMID:2828054, PMID:2984194, PMID:6277376, PMID:6303781, PMID:9305868)
- Homo sapiens (Human): DGKI (O75912; physiological direction left-to-right; experimental; PMID:23949095, PMID:9830018); DGKA (P23743; physiological direction left-to-right; experimental; PMID:15544348, PMID:2175712); DGKG (P49619; physiological direction left-to-right; experimental; PMID:8034597); DGKE (P52429; physiological direction left-to-right; experimental; PMID:15544348, PMID:18004883, PMID:19744926, PMID:21477596, PMID:22108654, PMID:23949095); DGKQ (P52824; physiological direction left-to-right; experimental; PMID:10066731, PMID:11309392, PMID:15164764, PMID:22627129, PMID:23949095, PMID:9099683); DGKZ (Q13574; physiological direction left-to-right; experimental; PMID:15544348, PMID:18004883, PMID:19744926, PMID:22108654, PMID:22627129, PMID:23949095, PMID:8626588, PMID:9159104); DGKD (Q16760; physiological direction left-to-right; experimental; PMID:12200442, PMID:17880279, PMID:23949095); AGK (Q53H12; physiological direction left-to-right; experimental; PMID:15939762); DGKK (Q5KSL6; experimental; PMID:16210324, PMID:23949095); DGKH (Q86XP1; physiological direction left-to-right; experimental; PMID:12810723); DGKB (Q9Y6T7; physiological direction left-to-right; experimental; PMID:11719522)
- Mesocricetus auratus (Golden hamster): DGKH (Q64398; physiological direction left-to-right; experimental; PMID:8702685)
- Mus musculus (Mouse): Dgki (D3YWQ0; physiological direction left-to-right; by similarity); Dgkh (D3YXJ0; physiological direction left-to-right; experimental; PMID:27643686); Dgkd (E9PUQ8; physiological direction left-to-right; experimental; PMID:17021016); Dgka (O88673; physiological direction left-to-right; by similarity); Dgkb (Q6NS52; physiological direction left-to-right; experimental; PMID:20657643); Dgkq (Q6P5E8; physiological direction left-to-right; experimental; PMID:26748701); Dgkz (Q80UP3; physiological direction left-to-right; experimental; PMID:12883552); Dgkg (Q91WG7; physiological direction left-to-right; experimental; PMID:32033984); Agk (Q9ESW4; physiological direction left-to-right; experimental; PMID:15252046, PMID:18004883); Dgke (Q9R1C6; physiological direction left-to-right; experimental; PMID:11287665)
- Mycobacterium tuberculosis (strain CDC 1551 / Oshkosh): dagK (P9WP28; physiological direction left-to-right; experimental; PMID:16689792)
- Oryza sativa subsp. japonica (Rice): DGK1 (Q7XQT2; physiological direction left-to-right; experimental; PMID:30887532)
- Rattus norvegicus (Rat): Dgkq (D3ZEY4; physiological direction left-to-right; experimental; PMID:15337525); Dgki (F1MAB7; physiological direction left-to-right; experimental; PMID:15024004); Dgkz (O08560; physiological direction left-to-right; by similarity); Dgkg (P49620; physiological direction left-to-right; experimental; PMID:7809169); Dgkb (P49621; physiological direction left-to-right; experimental; PMID:23949095, PMID:7689223); Dgka (P51556; physiological direction left-to-right; experimental; PMID:22627129)
- Staphylococcus aureus (strain MRSA252): dagK (Q6GFF9; experimental; PMID:18611377)
- Sus scrofa (Pig): DGKA (P20192; physiological direction left-to-right; experimental; PMID:8034597, PMID:8809050)
- Bos taurus (Bovine): DGKA (A0JN54; physiological direction left-to-right; by similarity)
- Caenorhabditis elegans: dgk-3 (Q03603); dgk-5 (Q10024)
- Danio rerio (Zebrafish) (Brachydanio rerio): agk (Q7ZW00; physiological direction left-to-right; by similarity)
- Drosophila ananassae (Fruit fly): GF18176 (B3LXF2)
- Drosophila erecta (Fruit fly): GG14241 (B3NYS4)
- Drosophila grimshawi (Hawaiian fruit fly) (Idiomyia grimshawi): GH18973 (B4JHJ7)
- Drosophila melanogaster (Fruit fly): CG34384 (A8JQ65); Dgk (Q01583); rdgA (Q09103)
- Drosophila mojavensis (Fruit fly): GI24133 (B4K6T8)
- Drosophila sechellia (Fruit fly): GM10981 (B4I4Y1)
- Drosophila simulans (Fruit fly): GD19954 (B4R0A5)
- Drosophila yakuba (Fruit fly): GE24946 (B4PRE2)
- Escherichia coli O157:H7: dgkA (P0ABN3; by similarity)
- Escherichia coli O6:H1 (strain CFT073 / ATCC 700928 / UPEC): dgkA (P0ABN2; by similarity)
- Haemophilus influenzae (strain ATCC 51907 / DSM 11121 / KW20 / Rd): dgkA (P44424; by similarity)
- Helicobacter pylori (strain ATCC 700392 / 26695) (Campylobacter pylori): dgkA (P56411; by similarity)
- Helicobacter pylori (strain J99 / ATCC 700824) (Campylobacter pylori J99): dgkA (Q9ZLE0; by similarity)
- Mycobacterium tuberculosis (strain ATCC 25618 / H37Rv): dagK (P9WP29; physiological direction left-to-right; by similarity)
- Pongo abelii (Sumatran orangutan) (Pongo pygmaeus abelii): AGK (Q5RED7; physiological direction left-to-right; by similarity)
- Pseudomonas aeruginosa (strain ATCC 15692 / DSM 22644 / CIP 104116 / JCM 14847 / LMG 12228 / 1C / PRS 101 / PAO1): dgkA (Q9HY23; by similarity)
- Rhizobium meliloti (strain 1021) (Ensifer meliloti) (Sinorhizobium meliloti): dgkA (Q06119; by similarity)
- Shigella flexneri: dgkA (P0ABN4; by similarity)
- Sinorhizobium sp: dgkA (P29945; by similarity)
- Staphylococcus aureus (strain COL): dagK (Q5HEM4; by similarity)
- Staphylococcus aureus (strain JH1): dagK (A6U302; by similarity)
- Staphylococcus aureus (strain JH9): dagK (A5IU64; by similarity)
- Staphylococcus aureus (strain MSSA476): dagK (Q6G835; by similarity)
- Staphylococcus aureus (strain MW2): dagK (Q7A0H3; by similarity)
- Staphylococcus aureus (strain Mu3 / ATCC 700698): dagK (A7X424; by similarity)
- Staphylococcus aureus (strain Mu50 / ATCC 700699): dagK (Q99SY8; by similarity)
- Staphylococcus aureus (strain N315): dagK (Q7A4Q8; by similarity)
- Staphylococcus aureus (strain NCTC 8325 / PS 47): dagK (Q2FWZ2; by similarity)
- Staphylococcus aureus (strain Newman): dagK (A6QIC6; by similarity)
- Staphylococcus aureus (strain USA300 / TCH1516): dagK (A8Z2R1; by similarity)
- Staphylococcus aureus (strain USA300): dagK (Q2FFJ7; by similarity)
- Staphylococcus aureus (strain bovine RF122 / ET3-1): dagK (Q2YU29; by similarity)
- Staphylococcus carnosus (strain TM300): dagK (B9DMT6; by similarity)
- Staphylococcus epidermidis (strain ATCC 12228 / FDA PCI 1200): dagK (Q8CRU5; by similarity)
- Staphylococcus epidermidis (strain ATCC 35984 / DSM 28319 / BCRC 17069 / CCUG 31568 / BM 3577 / RP62A): dagK (Q5HN36; by similarity)
- Staphylococcus haemolyticus (strain JCSC1435): dagK (Q4L7L1; by similarity)
- Staphylococcus saprophyticus subsp. saprophyticus (strain ATCC 15305 / DSM 20229 / NCIMB 8711 / NCTC 7292 / S-41): dagK (Q49YU2; by similarity)
- Synechocystis sp. (strain ATCC 27184 / PCC 6803 / Kazusa): dgkA (Q55143; by similarity)
- Xenopus laevis (African clawed frog): agk (Q7ZYJ3; physiological direction left-to-right; by similarity)

Literature: PMID:15939762

Enzyme classification: EC 2.7.1.107, diacylglycerol kinase (ATP)
Gene Ontology function: GO:0004143 ATP-dependent diacylglycerol kinase activity
Cross-references: Reactome R-HSA-426240.2; EcoCyc DIACYLGLYKIN-RXN; MetaCyc DIACYLGLYKIN-RXN; KEGG R02240
Rhea entry RHEA:10272.
